Category: Infantile malignant osteopetrosis
Organism: Homo sapiens
Source: DisGeNet, disease

Members (4):
1. CLCN7, SNX10, TCIRG1, TNFSF11